Nitrogen metabolism in Escherichia coli str. K-12 substr. MG1655
Subsystem of iAF1260b, a genome-scale metabolic model of Escherichia coli str. K-12 substr. MG1655. It holds 15 reactions and 19 genes.
The model file names no subsystems; reactions are grouped by the subsystem or pathway that their identifiers have in BiGG, VMH, KEGG or MetaCyc, so a group may be only a fragment of its pathway.

1. 4-(2-Aminoethyl)-1,2-benzenediol:oxygen oxidoreductase(deaminating)(flavin-containing) (42A12BOOXpp), EC 1.4.3.4, 1.4.9.2, 1.4.3.21, 1.4.99.4
   Dopamine + H2O + O2 → 3,4-Dihydroxyphenylacetaldehyde + Hydrogen peroxide + Ammonium  (periplasm)
   Genes: tynA

2. Allantoinase (ALLTN), EC 3.5.2.5
   Allantoin + H2O → Allantoate + H+  (cytosol)
   Genes: allB

3. Carbamate kinase (CBMKr), EC 2.7.2.2
   ATP + CO2 + Ammonium ⇌ ADP + Carbamoyl phosphate + 2 H+  (cytosol)
   Genes: yahI or yqeA or ybcF

4. Cyanate aminohydrolase (CYNTAH), EC 4.2.1.104
   Cyanate + 3 H+ + Bicarbonate → 2 CO2 + Ammonium  (cytosol)
   Genes: cynS

5. NADH:flavorubredoxin oxidoreductase (NHFRBO), EC 1.7.1.14
   H+ + NADH + 2 Nitric oxide → H2O + Nitrous oxide + NAD+  (cytosol)
   Genes: norV and norW

6. Nitrate reductase (Ubiquinol-8) (NO3R1bpp)
   Nitrate [periplasm] + Ubiquinol-8 [cytosol] → H2O [periplasm] + Nitrite [periplasm] + Ubiquinone-8 [cytosol]
   Genes: napG and napC and napH and (napA and napB)

7. Nitrite Reductase (Ubiquinole-8, periplasm) (NTRIR3pp)
   2 H+ [periplasm] + Nitrite [periplasm] + 3 Ubiquinol-8 [cytosol] → 2 H2O [periplasm] + Ammonium [periplasm] + 3 Ubiquinone-8 [cytosol]
   Genes: nrfD and nrfB and nrfA and nrfC

8. Nitrite Reductase (Menaquinole-8, periplasm) (NTRIR4pp)
   2 H+ [periplasm] + 3 Menaquinol 8 [cytosol] + Nitrite [periplasm] → 2 H2O [periplasm] + 3 Menaquinone 8 [cytosol] + Ammonium [periplasm]
   Genes: nrfC and nrfA and nrfB and nrfD

9. Nitrate reductase (Menaquinol-8) (periplasm) (NO3R2bpp), EC 1.7.99.4
   Menaquinol 8 [cytosol] + Nitrate [periplasm] → H2O [periplasm] + Menaquinone 8 [cytosol] + Nitrite [periplasm]
   Genes: (napA and napB) and napC

10. Nitric oxide dioxygenase (NODOx), EC 1.14.12.17
   NADH + 2 Nitric oxide + 2 O2 → H+ + NAD+ + 2 Nitrate  (cytosol)
   Genes: hmp

11. Nitric oxide dioxygenase (NODOy), EC 1.14.12.17
   NADPH + 2 Nitric oxide + 2 O2 → H+ + NADP+ + 2 Nitrate  (cytosol)
   Genes: hmp

12. Oxamate transcarbamoylase (OXAMTC), EC 2.1.3.5
   Oxalureate + Phosphate → Carbamoyl phosphate + Oxamate  (cytosol)

13. Phenethylamine oxidase (PEAMNOpp), EC 1.4.3.4, 1.4.3.22, 1.4.3.21, 1.4.3.6
   H2O + O2 + Phenethylamine → Hydrogen peroxide + Ammonium + Phenylacetaldehyde  (periplasm)
   Genes: tynA

14. Tyramine:oxygen oxidoreductase(deaminating)(flavin-containing) (periplasm) (TYROXDApp), EC 1.4.3.4, 1.4.3.22, 1.4.9.2, 1.4.3.21, 1.4.99.4
   H2O + O2 + Tyramine → 4-Hydroxyphenylacetaldehyde + Hydrogen peroxide + Ammonium  (periplasm)
   Genes: tynA

15. Ureidoglycolate hydrolase (UGLYCH), EC 3.5.3.19, 3.5.1.116
   H2O + 2 H+ + (-)-Ureidoglycolate → CO2 + Glyoxylate + 2 Ammonium  (cytosol)
   Genes: allA